goralatide
Sus scrofa, Comparative Toxicogenomics Database, MeSH C058504

Effects on cell and tissue processes:
- [deoxynivalenol affects regulation of cellular metabolic process] which results in decreased abundance of goralatide, in Intestinal Mucosa, Cell Line (PMID 35307453)
